Pathway: L-threonine biosynthesis
Organism: Parvibaculum lavamentivorans (strain DS-1 / DSM 13023 / NCIMB 13966)

Class: Amino-acid biosynthesis

Sub-pathway: L-threonine from L-aspartate
Step 4 of 5: Homoserine kinase, gene thrB (Plav_0685), UniProt A7HQX5, EC 2.7.1.39
  L-homoserine + ATP = O-phospho-L-homoserine + ADP + H(+) [RHEA:13985]
  Evidence for the pathway: by sequence model
